Curated chemical-gene interactions, Comparative Toxicogenomics Database
Organism: Oryctolagus cuniculus

Interactions in context:
- the compound inhibits the reaction [ABCG2 protein results in increased secretion of bisbenzimide ethoxide trihydrochloride] (PMID 27288731)

Compound: Chlormequat (MeSH D002716)
